Single-strand break signaling
Single-Strand Break End Resection in Genome Integrity: Mechanism and Regulation by APE2. Md. Akram Hossain, et al. Int J Mol Sci. 2018 Aug;19(8):2389. PMC6122073, Figure 4

SSB signaling. Left panel demonstrates replication-independent SSB signaling. Following initiation of SSB end resection, APE2 is recruited and activated by PCNA interaction and ssDNA association. SSB end is resected by APE2 in the 3′–5′ direction to generate ssDNA for RPA recruitment and assembly of ATR DDR protein complex including ATR, ATRIP, TopBP1, and the 9-1-1 complex. Activated ATR phosphorylates Chk1 and RPA32. Right panel shows replication-dependent SSB signaling. When replication fork (rightward or leftward) meets SSB site, one-end DSB and new SSB are generated. The replication-derived SSB may proceed with 3′–5′ SSB end resection and subsequent ATR DDR pathway. The one-end DSB triggers MRN complex recruitment and ATM DDR activation including γ–H2AX and Chk2 phosphorylation.

Candidate Homo sapiens genes, from OCR of the figure and alias matching: SSB, PCNA, ATR, ATM, TOPBP1, ATRIP, NIN, H2AX
